TTC23L
Organism: Homo sapiens
Identifier: Q6PF05
Protein name: Tetratricopeptide repeat protein 23-like

Regulation collected from pathway and interaction resources:
- Binding partners, no direction known: IQCE [HINT, IntAct, Lit-BM-17; PMID 33961781, 24722188, 26186194]

Intercellular roles and location: intracellular